Organism: Cyanothece sp. PCC 7425
Source: RegPrecise 3
Regulator type: RNA regulatory element
Size: 5 genes in 5 operons
Method: comparative genomics reconstruction; positions are relative to the first gene's start codon

Regulated operons:
Operon Cyan7425_2124
  Element: TCCCGAAAAGGCAAC... at -199 (score 36)
  Cyan7425_2124: Hypothetical protein
Operon Cyan7425_0305
  Element: AGTCCCGAAAAGGCA... at -340 (score 36.1)
  Cyan7425_0305: Transcriptional regulator, XRE family
Operon Cyan7425_5453
  Element: AGTCCCGAAAAGGCA... at -340 (score 33.3)
  Cyan7425_5453: Transcriptional regulator, XRE family
Operon Cyan7425_5459
  Element: AGTCCCGAAAAAGCA... at -301 (score 32.8)
  Cyan7425_5459: Transcriptional regulator, XRE family
Operon Cyan7425_0032
  Element: TCCCGAAAAGGCAAC... at -431 (score 35.8)
  Cyan7425_0032: Hypothetical protein

Regulon: GEMM_RNA_motif regulon
Biological process: Second messenger response
Effector: Cyclic diguanylate
Regulator family: RF01051
Regulog: GEMM_RNA_motif - Cyanobacteria
